Reaction: 1 2 Diacylglycerol L major [side 1] = 1 2 Diacylglycerol L major [side 2]
Mass and charge balanced. Transport between compartments.
Compounds:
- 1 2 Diacylglycerol L major (MNXM1091587; biggM:12dgr_LM)

The same reaction in each source database:
- BiGG: 1 2 Diacylglycerol  L major  C3840H6924O500 [endoplasmic reticulum] = 1 2 Diacylglycerol  L major  C3840H6924O500 [cytosol]
- BiGG: 1 2 Diacylglycerol  L major  C3840H6924O500 [mitochondrion] = 1 2 Diacylglycerol  L major  C3840H6924O500 [cytosol]

Names: 12dgr LM transport

Source identifiers: BiGG 12DGRter, BiGG 12DGRtm
MetaNetX MNXR153760
